Kinetic measurements of one enzymatic reaction
Lactococcus lactis subsp. cremoris: bleomycin hydrolase (EC 3.4.22.40), pepC (Q04723). Source: Purification and Characterization of an Aminopeptidase from Lactococcus lactis subsp. cremoris AM2 (PMID 16348010).
  forward direction; rate law Michaelis-Menten; pH 7, 37 °C; Vmax 3.6e-06 katal g^-1, Km(L-Histidyl-beta-naphthylamide) 0.0045 M

Reaction: H2O + L-Histidyl-beta-naphthylamide <-> L-Histidine + 2-Naphthylamine (SABIO-RK)